Data on one enzyme class from the literature (BRENDA) (part 2 of 6)
Reaction: GTP + H2O = GDP + phosphate

Keeling, P.J.; Inagaki, Y. A class of eukaryotic GTPase with a punctate distribution suggesting multiple functional replacements of translation elongation factor 1alpha (2004), Proc. Natl. Acad. Sci. USA, 101, 15380-15385.
Organisms: Amphidinium carterae, Bigelowiella natans, Chlamydomonas reinhardtii, Conidiobolus coronatus, Diacronema lutheri, Helicosporidium sp. ex Simulium jonesi, Heterocapsa triquetra, Heterodera glycines, Isochrysis galbana, Lingulodinium polyedra, Monosiga brevicollis, Pleodorina sp., Prototheca wickerhamii, Tetradesmus obliquus

Focia, P.J.; Alam, H.; Lu, T.; Ramirez, U.D.; Freymann, D.M. Novel protein and Mg2+ configurations in the Mg2+ GDP complex of the SRP GTPase Ffh (2004), Proteins Struct. Funct. Bioinform., 54, 222-230.
Organisms: Thermus aquaticus
Substrates and products: GTP + H2O -> GDP + phosphate
Metals and ions: Mg2+ (GTPase bound to Mg2+GDP reveals two new binding conformations. In the first the protein undergoes a conformational change that brings a conserved aspartate into its second coordination sphere. In the second, the magnesium coordination sphere is disrupted so that only five oxygen ligands are present)
Crystal structure: crystal structure of the Mg2+-GDP complex of the Ffh NG-domain refined at 2.1 Å resolution

Heffron, S.E.; Mui, S.; Aorora, A.; Abel, K.; Bergmann, E.; Jurnak, F. Molecular complementarity between tetracycline and the GTPase active site of elongation factor Tu (2006), Acta Crystallogr. Sect. D, 62, 1392-1400.
Organisms: Escherichia coli
Crystal structure: two crystal forms of a complex between trypsin-modified elongation factor Tu-MgGDP and the antibiotic tetracycline solved by X-ray diffraction analysis to resolution of 2.8 and 2.1 A, respectively
Application: medicine (elongation factor Tu may have in vivo role in tetracycline inhibition of protein synthesis)

Garofalo, C.; Kramer, G.; Appling, D.R. Characterization of the C2 subdomain of yeast mitochondrial initiation factor 2 (2005), Arch. Biochem. Biophys., 439, 113-120.
Organisms: Saccharomyces cerevisiae
Substrates and products: GTP + H2O -> GDP + phosphate (the enzyme has the same domain structure and biochemical properties of a typical IF2 species as found in bacteria or mammalian mitochondria, but with enhanced ability to bind unformylated initiator met-tRNA)
Localisation: mitochondrion
Cloning: full-length enzyme or C2 subdomain of ymIF2 expressed in Escherichia coli. The full-length ymIF2 can substitute for Escherichia coli IF2 in the formation of a functional initiation complex on 70S Escherichia coli ribosomes capable of forming the first peptide bond
Purification: recombinant C2 subdomain of ymIF2

Kakuta, Y.; Tahara, M.; Maetani, S.; Yao, M.; Tanaka, I.; Kimura, M. Crystal structure of the regulatory subunit of archaeal initiation factor 2B (aIF2B) from hyperthermophilic archaeon Pyrococcus horikoshii OT3: a proposed structure of the regulatory subcomplex of eukaryotic IF2B (2004), Biochem. Biophys. Res. Commun., 319, 725-732.
Organisms: Pyrococcus horikoshii OT3
Subunits: hexamer
Crystal structure: crystal structure of the regulatory subunit aIF2Balpha, hanging-drop vapour diffusion method at 20°C, three-dimensional structure is determined by X-ray crystallography at 2.2 A resolution

Vitagliano, L.; Ruggiero, A.; Masullo, M.; Cantiello, P.; Arcari, P.; Zagari, A. The crystal structure of Sulfolobus solfataricus elongation factor 1alpha in complex with magnesium and GDP (2004), Biochemistry, 43, 6630-6636.
Organisms: Saccharolobus solfataricus
Metals and ions: Mg2+ (plays a marginal role in the nucleotide exchange process)
Crystal structure: elongation factor 1alpha in complex with Mg2+ (100 mM) and GDP. Elongation factor 1alpha in complex with GDP does not bind Mg2+, when the ion is present in the crystallization medium at moderate concentrations (5 mM). Crystals are grown using PEG 4000 and propan-2-ol as precipitants. Diffraction quality crystals are obtained using microbatch under oil technique at 4°C and a protein concentration of 6 mg/ml

Hunter, S.E.; Spremulli, L.L. Effects of mutagenesis of residue 221 on the properties of bacterial and mitochondrial elongation factor EF-Tu (2004), Biochim. Biophys. Acta, 1699, 173-182.
Organisms: Bos taurus, Escherichia coli
Localisation: mitochondrion [Bos taurus]
Source tissue: liver [Bos taurus]
Variants: P269S (variant is expressed to a high level in Escherichia coli. The variant functions as effectively as the respective wild-type factor in ternary complex formation using Escherichia coli Phe-tRNAPhe and Cys-tRNACys. The variant is also active in A-site binding and in vitro translation assay with Escherichia coli Phe-tRNAPhe) [Bos taurus]; S221P (variant is poorly expressed and the majority of molecules fail to fold into an active conformation. The variant functions as effectively as the respective wild-type factor in ternary complex formation using Escherichia coli Phe-tRNAPhe and Cys-tRNACys. The variant is also active in A-site binding and in vitro translation assay with Escherichia coli Phe-tRNAPhe) [Escherichia coli]
Cloning: high level expression of mutant enzyme P269S in Escherichia coli [Bos taurus]

Sanderova, H.; Jonak, J. Opposite roles of domains 2+3 of Escherichia coli EF-Tu and Bacillus stearothermophilus EF-Tu in the regulation of EF-Tu GTPase activity (2005), Biochim. Biophys. Acta, 1752, 11-17.
Organisms: Geobacillus stearothermophilus
Substrates and products: GTP + H2O -> GDP + phosphate (extodomain 2+3 stimulate the GTPase activity of ectodomain 1); GTP + H2O -> GDP + phosphate (extodomain 2+3 suppress the GTPase activity of ectodomain 1)
Temperature optimum: 32 °C (GTPase activity of domain 1); 38 °C (GTPase activity of domain 1 fused to domain 2+3); 50 °C (GTPase activity of domain 1); 61 °C (GTPase activity of domain 1 fused to domain 2+3)
Thermal stability: domain 1 and domains 2+3 of both EF-Tu positively cooperate to heat-stabilize the GTPase center to attain optimal activity at alpha-helical regions of the G-domain

Leibundgut, M.; Frick, C.; Thanbichler, M.; Boeck, A.; Ban, N. Selenocysteine tRNA-specific elongation factor SelB is a structural chimaera of elongation and initiation factors (2005), EMBO J., 24, 11-22.
Organisms: Methanococcus maripaludis
Substrates and products: GTP + H2O -> GDP + phosphate (the selenocysteine tRNA-specific elongation factor is responsible for the cotranslational incorporation of selenocysteine into proteins by recoding of a UGA step codon in the presence of a downstream mRNA hairpin loop)
Crystal structure: vapour-diffusion method from ammonium sulfate either in the presence of GDP, GppHNp or without nucleotide, yielding isomorphous crystals for all three forms

Croitoru, V.; Bucheli-Witschel, M.; Haegg, P.; Abdulkarim, F.; Isaksson, L.A. Generation and characterization of functional mutants in the translation initiation factor IF1 of Escherichia coli (2004), Eur. J. Biochem., 271, 534-544.
Organisms: Escherichia coli
Variants: D50G (mutation reveals twofold reduction of growth rate at 30°C); G28D (mutation reveals slightly reduced growth rate at 30°C); R40D (mutation reveals reduced growth rate at 30°C); R45D (mutation reveals reduced growth rate at 30°C); R45L (mutation reveals reduced growth rate); R65D (lethal mutation); R69D (mutation reveals reduced growth rate at 30°C); R69L (mutation reveals reduced growth rate); R69L/R71L (mutation reveals reduced growth rate); S69P (mutation reveals twofold reduction of growth rate at 30°C); V12A (mutation reveals slightly reduced growth rate at 30°C)

Hansson, S.; Singh, R.; Gudkov, A.T.; Liljas, A.; Logan, D.T. Crystal structure of a mutant elongation factor G trapped with a GTP analogue (2005), FEBS Lett., 579, 4492-4497.
Organisms: Thermus thermophilus
Natural substrates and products: GTP + H2O -> GDP + phosphate (elongation factor G catalyzes the translocation step in protein synthesis on the ribosome)
Substrates and products: GTP + H2O -> GDP + phosphate (enzyme-GTP and enzyme-GDP conformations in solution are very similar. The major contribution to the active GTPase conformation, which is quite different, therefore comes from its interaction with the ribosome)
Crystal structure: structure of the mutant enzyme T84A in complex with the non-hydrolysable GTP analogue GDPNP

Jiang, H.Y.; Wek, R.C. Phosphorylation of the alpha-subunit of the eukaryotic initiation factor-2 (eIF2alpha) reduces protein synthesis and enhances apoptosis in response to proteasome inhibition (2005), J. Biol. Chem., 280, 14189-14202.
Organisms: Mus musculus
Source tissue: MEF cell
Post-translational modification: phosphoprotein (phosphorylation of the alpha-subunit of the eukaryotic initiation factor-2 (eIF2alpha) reduces protein synthesis and enhances apoptosis in response to proteasome inhibition)

Komar, A.A.; Gross, S.R.; Barth-Baus, D.; Strachan, R.; Hensold, J.O.; Goss Kinzy, T.; Merrick, W.C. Novel characteristics of the biological properties of the yeast Saccharomyces cerevisiae eukaryotic initiation factor 2A (2005), J. Biol. Chem., 280, 15601-15611.
Organisms: Saccharomyces cerevisiae
Natural substrates and products: eIF2A functions as a suppressor of Ure2p internal ribosome entry site-mediated translation in yeast cells
Stability: eIF2A is an inherently unstable protein with a half-life of about 17 min

McEwen, E.; Kedersha, N.; Song, B.; Scheuner, D.; Gilks, N.; Han, A.; Chen, J.J.; Anderson, P.; Kaufman, R.J. Heme-regulated inhibitor kinase-mediated phosphorylation of eukaryotic translation initiation factor 2 inhibits translation, induces stress granule formation, and mediates survival upon arsenite exposure (2005), J. Biol. Chem., 280, 16925-16933.
Organisms: Mus musculus
Source tissue: MEF cell
Post-translational modification: phosphoprotein (heme-regulated inhibitor kinase-mediated phosphorylation of eukaryotic translation initiation factor 2 inhibits translation, induces stress granule formation, and mediates survival upon arsenite exposure)

Sergiev, P.V.; Lesnyak, D.V.; Burakovsky, D.E.; Kiparisov, S.V.; Leonov, A.A.; Bogdanov, A.A.; Brimacombe, R.; Dontsova, O.A. Alteration in location of a conserved GTPase-associated center of the ribosome induced by mutagenesis influences the structure of peptidyltransferase center and activity of elongation factor G (2005), J. Biol. Chem., 280, 31882-31889.
Organisms: Escherichia coli
Substrates and products: GTP + H2O -> GDP + phosphate (the integrity of the path between the peptidyltransferase center and both GTPase-associated center and sarcin-ricin loop is important for EF-G binding)

Jeppesen, M.G.; Navratil, T.; Spremulli, L.L.; Nyborg, J. Crystal structure of the bovine mitochondrial elongation factor Tu*Ts complex (2005), J. Biol. Chem., 280, 5071-5081.
Organisms: Bos taurus
Localisation: mitochondrion
Crystal structure: sitting drop vapor diffusion method, crystal structure of elongation factor Tu*Ts complex at 2.2 A resolution

Bieniossek, C.; Schuetz, P.; Bumann, M.; Limacher, A.; Uson, I.; Baumann, U. The crystal structure of the carboxy-terminal domain of human translation initiation factor eIF5 (2006), J. Mol. Biol., 360, 457-465.
Organisms: Homo sapiens
Crystal structure: hanging-drop vapour-diffusion method

Frank, J.W.; Escobar, J.; Suryawan, A.; Kimball, S.R.; Nguyen, H.V.; Jefferson, L.S.; Davis, T.A. Protein synthesis and translation initiation factor activation in neonatal pigs fed increasing levels of dietary protein (2005), J. Nutr., 135, 1374-1381.
Organisms: Sus scrofa
Substrates and products: feeding artificial milk diets stimulate protein synthesis in skeletal muscle and liver of neonatal pigs by modulating the translation initiation factors that regulate mRNA binding to the ribosomal complex. However, provision of a high-protein diet that exceeds the protein requirement does not further enhance protein synthesis or translation initiator factor activation

Dubovaya, V.I.; Kolosov, P.M.; Alkalaeva, E.Z.; Frolova, L.Y.; Kisselev, L.L. Influence of individual domains of the translation termination factor eRF1 on induction of the GTPase activity of the translation termination factor eRF3 (2006), Mol. Biol., 40, 270-275.
Organisms: Homo sapiens
Substrates and products: GTP + H2O -> GDP + phosphate (GTPase activation due to C domain of the translation termination factor eRF1, which is bound with translation termination factor eRF3. As for the M and N domains, stimulation of eRF3 GTPase activity is more likely associated with the former, which is located in the large subunit along with the GTPase center of the ribosome, than with the latter, which is oriented towards the decoding center located in the small ribosomal subunit)

Albrecht, V.; Ingenfeld, A.; Apel, K. Characterization of the snowy cotyledon 1 mutant of Arabidopsis thaliana: the impact of chloroplast elongation factor G on chloroplast development and plant vitality (2006), Plant Mol. Biol., 60, 507-518.
Organisms: Arabidopsis thaliana
Localisation: chloroplast
Variants: Snowy cotyledon 1 mutant contains a mutation in a gene encoding the chloroplast elongation factor G, leading to an amino acid exchange within the predicted 70S ribosome-binding domain. The mutation results in a delay in the onset of germination. At this early developmental stage embryos still contain undifferntiated proplastids, whose proper function seems necessary for seed germination. In light-gropwn sco1 seedlings the greening of cotyledons is severely impaired, whereas the following true leaves develop normally as in wild-type plants

Bhargava, K.; Templeton, P.; Spremulli, L.L. Expression and characterization of isoform 1 of human mitochondrial elongation factor G (2004), Protein Expr. Purif., 37, 368-376.
Organisms: Homo sapiens
Natural substrates and products: GTP + H2O -> GDP + phosphate
Localisation: mitochondrion (EF-G1mt is active on both bacterial and mitochondrial ribosomes)
Cloning: expression in Escherichia coli

Suragani, R.N.; Ghosh, S.; Ehtesham, N.Z.; Ramaiah, K.V. Expression and purification of the subunits of human translational initiation factor 2 (eIF2): phosphorylation of eIF2alpha and beta (2006), Protein Expr. Purif., 47, 225-233.
Organisms: Homo sapiens
Post-translational modification: phosphoprotein (recombinant subunits of eIF2alpha and beta-subunits are also phosphorylated in cultured insect cells. Phosphorylation of eIF2alpha in vitro is not significantly different in the presence and absence of the other subunits)
Cloning: overexpression of all three subunits of human eIEF2 independently, and together in Sf9 cells using pFast Bac HT vector of baculovirus expression system. the expression of all subunits increases in infection time up to 72 h. Expression of the mutant forms S51A, S51D and S48A

Tanfani, F.; Scire, A.; Masullo, M.; Raimo, G.; Bertoli, E.; Bocchini, V. Salts induce structural changes in elongation factor 1alpha from the hyperthermophilic archaeon Sulfolobus solfataricus: a Fourier transform infrared spectroscopic study (2001), Biochemistry, 40, 13143-13148.
Organisms: Saccharolobus solfataricus
Natural substrates and products: GTP + H2O => GDP + phosphate
Metals and ions: Mg2+; Mn2+
Activators (+): NaCl (intrinsic GTPase activity of elongation factor 1alpha is triggered in vitro by NaCl at molar concentrations. The sodium ion is responsible for the induction of the GTPase activity, whereas the anion modulates the enzymatic activity through destabilization of particular regions of the protein); NaCl (intrinsic GTPase activity that is triggered in vitro by NaCl at molar concentrations)
Localisation: ribosome
Temperature optimum: 60 °C (activity assay)
Thermal stability: thermal stability of the enzyme-GDP complex is significantly reduced when the GDP is replaced with guanyl-5'-yl imido diphosphate or in the presence of NaBr or NH4Cl
Crystal structure: Fourier transform infrared spectroscopic study. Substitution of the GDP bound with guanyl-5'-yl imido diphosphate induces a slight increase in the alpha helix and beta sheet content. The alpha helix content of the enzyme-GDP complex increases upon addition of salts, and the highest effect is produced by 5 M NaCl. Thermal stability of the enzyme-GDP complex is significantly reduced when the GDP is replaced with guanyl-5'-yl imido diphosphate or in the presence of NaBr or NH4Cl
Cloning: for expression in Escherichia coli cells

Granata, V.; Graziano, G.; Ruggiero, A.; Raimo, G.; Masullo, M.; Arcari, P.; Vitagliano, L.; Zagari, A. Chemical denaturation of the elongation factor 1alpha isolated from the hyperthermophilic archaeon Sulfolobus solfataricus (2006), Biochemistry, 45, 719-726.
Organisms: Saccharolobus solfataricus
Natural substrates and products: GTP + H2O => GDP + phosphate
Inhibitors (-): guanidine hydrochloride (deactivation by denaturation of the protein); Urea (deactivation by denaturation of the protein)
Storage: -20°C, 20 mM Tris/HCl, pH 7.8, 50 mM KCl, 10 mM MgCl2, 50% v/v glycerol
Cloning: recombinant SsEF-1alpha and its nucleotide-free form are prepared by using an Escherichia coli expression system
Renaturation: denaturation by urea and guanidine hydrochloride shows a cooperative unfolding process with no intermediate species. Chemical unfolding by urea and guanidine hydrochloride is fully reversible for both enzyme-GDP complex and nucleotide-free enzyme. Both forms exhibit remarkable stability against urea, but not against guanidine hydrochloride

Masullo, M.; Ianniciello, G.; Arcari, P.; Bocchini, V. Properties of truncated forms of the elongation factor 1alpha from the archaeon Sulfolobus solfataricus (1997), Eur. J. Biochem., 243, 468-473.
Organisms: Saccharolobus solfataricus
Natural substrates and products: GTP + H2O => GDP + phosphate
Substrates and products: GTP + H2O -> GDP + phosphate
Activators (+): NaCl
Inhibitors (-): GDP; guanosine 5'-(beta,gamma-imido)triphosphate; guanyl-5'-yl imidotriphosphate
Ki: 0.0013 mM for GDP (wild-type, 60°C, pH 7.8); 0.0013 mM for GDP (SsEF-1alpha); 0.0017 mM for GDP (truncated mutant, domain G, 60°C, pH 7.8); 0.0017 mM for GDP (Ss(G)EF-1alpha); 0.0062 mM for GDP (truncated mutant, domains G+M, 60°C, pH 7.8); 0.0062 mM for GDP (Ss(GM)EF-1alpha); 0.0084 mM for guanyl-5'-yl imidotriphosphate (wild-type, 60°C, pH 7.8); 0.0084 mM for guanosine 5'-(beta,gamma-imido)triphosphate (SsEF-1alpha); 0.0193 mM for guanyl-5'-yl imidotriphosphate (truncated mutant, domain G, 60°C, pH 7.8); 0.0193 mM for guanosine 5'-(beta,gamma-imido)triphosphate (Ss(G)EF-1alpha); 0.0407 mM for guanyl-5'-yl imidotriphosphate (truncated mutant, domains G+M, 60°C, pH 7.8); 0.0407 mM for guanosine 5'-(beta,gamma-imido)triphosphate (Ss(GM)EF-1alpha)
KM: 0.0023 mM for GTP (truncated mutant, domains G+M, 60°C, pH 7.8); 0.0023 mM for GTP (Ss(GM)EF-1alpha); 0.0024 mM for GTP (truncated mutant, domain G, 60°C, pH 7.8); 0.0024 mM for GTP (Ss(G)EF-1alpha); 0.0025 mM for GTP (wild-type, 60°C, pH 7.8); 0.0025 mM for GTP (SsEF-1alpha)
kcat: 0.001 s-1 for GTP (Ss(G)EF-1alpha); 0.01 s-1 for GTP (truncated mutant, domain G, 60°C, pH 7.8); 0.014 s-1 for GTP (wild-type, 60°C, pH 7.8); 0.014 s-1 for GTP (SsEF-1alpha); 0.018 s-1 for GTP (truncated mutant, domains G+M, 60°C, pH 7.8); 0.018 s-1 for GTP (Ss(GM)EF-1alpha)
Localisation: ribosome
Variants: construction of truncated forms corresponding to the putative domains G+M, and domain G. Neither truncated form is able to sustain poly(Phe) synthesis but they are able to bind guanine nucleotides with an affinity much higher with respect to that of the intact factor. Kinetic data are not changed by the truncation, but both forms are less thermostable than the intact factor and both are no more sensitive to the stimulatory effect of elongation factor 1beta; Ss(G)EF-1alpha (truncated form of SsEF-1alpha); Ss(GM)EF-1alpha (truncated form of SsEF-1alpha)
Subunits: monomer
Molecular weight: 28000 Da (truncated G-form of SsEF-1alpha, determined by SDS-PAGE and Western blot); 38000 Da (truncated GM-form of SsEF-1alpha, determined by SDS-PAGE and Western blot)
pH optimum: 7.8 (ATPase assay)
Temperature optimum: 60 °C (ATPase assay)
Storage: -20°C, Tris/HCl buffer, pH 7.8, 10 mM MgCl2, 50 mM KCl, 50% v/v glycerol
Cloning: expression in Escherichia coli; the SsEF-1alpha gene is cloned into the pT7-7 vector for expression in Escherichia coli BL21DE3 cells, in addition two truncated forms of SsEF-1alpha are constructed, encoding the domain G and the domains G+M

De Vendittis, E.; Adinolfi, B.S.; Amatruda, M.R.; Raimo, G.; Masullo, M.; Bocchini, V. The A26G replacement in the consensus sequence A-X-X-X-X-G-K-[T,S] of the guanine nucleotide binding site activates the intrinsic GTPase of the elongation factor 2 from the archaeon Sulfolobus solfataricus (1999), Eur. J. Biochem., 262, 600-605.
Organisms: Saccharolobus solfataricus
Substrates and products: GTP + H2O -> GDP + phosphate
Inhibitors (-): GDP
Ki: 0.0003 mM for GDP (wild-type, pH 7.5, 60°C, presence of 40% ethylene glycol); 0.0005 mM for GDP (mutant A26G, pH 7.5, 60°C, presence of 40% ethylene glycol); 0.0074 mM for GDP (mutant A26G, pH 7.5, 60°C)
KM: 0.0008 mM for GTP (mutant A26G, pH 7.5, 60°C, presence of 40% ethylene glycol); 0.001 mM for GTP (wild-type, pH 7.5, 60°C, presence of 40% ethylene glycol); 0.0055 mM for GTP (mutant A26G, pH 7.5, 60°C, presence of 10% ethylene glycol); 0.0096 mM for GTP (wild-type, pH 7.5, 60°C, presence of 10% ethylene glycol); 0.0194 mM for GTP (mutant A26G, pH 7.5, 60°C)
kcat: 0.0033 s-1 for GTP (wild-type, pH 7.5, 60°C, presence of 10% ethylene glycol); 0.032 s-1 for GTP (wild-type, pH 7.5, 60°C, presence of 40% ethylene glycol); 0.12 s-1 for GTP (mutant A26G, pH 7.5, 60°C, presence of 10% ethylene glycol); 0.133 s-1 for GTP (mutant A26G, pH 7.5, 60°C); 0.165 s-1 for GTP (mutant A26G, pH 7.5, 60°C, presence of 40% ethylene glycol)
Variants: A26G (converts the guanine nucleotide binding consensus sequences A-X-X-X-X-G-K-[T,S] of the elongation factor EF-2 into the corresponding G-X-X-X-X-G-K-[T,S] motif which is present in all the other GTP-binding proteins. In the mutant, the rate of poly(U)-directed poly(Phe) synthesis and the ribosome-dependent GTPase activity of A26GSsEF-2 are decreased. A26G substitution enhances the catalytic efficiency of the intrinsic SsEF-2 GTPase triggered by ethylene glycol and decreases the affinity for GDP)

Masullo, M.; Cantiello, P.; Arcari, P. Archaeal elongation factor 1alpha from Sulfolobus solfataricus interacts with the eubacterial antibiotic GE2270A (2004), Extremophiles, 8, 499-505.
Organisms: Saccharolobus solfataricus
Natural substrates and products: GTP + H2O => GDP + phosphate
Activators (+): NaCl; ribosome
Inhibitors (-): GE2270A (antibiotic inhibits intrinsic GTPase and that stimulated by ribosomes; thiazolyl-peptide antibiotic, inhibits both the intrinsic GTPase of elongation factor 1alpha and that stimulated by ribosomes. The M domain is the region of the enzyme most responsible for the interaction with GE2270A)
IC50: 0.0059 mM for GE2270A (half-inhibition of the GTPase of the isolated domain GM of SsEF-1alpha); 0.007 mM for GE2270A (half-inhibition of the NaCl-dependent GTPase of SsEF-1alpha); 0.011 mM for GE2270A (half-inhibition of the ribosome-dependent GTPase of SsEF-1alpha); 0.0148 mM for GE2270A (half-inhibition of the GTPase of the isolated domain G of SsEF-1alpha); 0.0463 mM for GE2270A (half-inhibition of the GTPase of a chimeric EF containing the domain G of SsEF-1alpha and the domains MC of Escherichia coli EF-Tu)
pH optimum: 7.5
Temperature optimum: 60 °C (the GTPase activity is measured in the presence of either 3.6 M NaCl or 1.6 microM ribosomes)

Masullo, M.; Cantiello, P.; Lamberti, A.; Longo, O.; Fiengo, A.; Arcari, P. Cloning, expression and evolution of the gene encoding the elongation factor 1alpha from a low thermophilic Sulfolobus solfataricus strain (2003), FEMS Microbiol. Lett., 218, 285-290.
Organisms: Saccharolobus solfataricus
Natural substrates and products: GTP + H2O => GDP + phosphate
KM: 0.0009 mM for GTP (SsMT4EF-1alpha); 0.0027 mM for GTP (SsMT3EF-1alpha)
kcat: 0.013 s-1 for GTP (SsMT3EF-1alpha); 0.015 s-1 for GTP (SsMT4EF-1alpha)
Localisation: ribosome
Variants: comparison of sequence with that of Sulfolobus solfataricus strain MT4 shows only one amino acid change, i.e. I15V. The difference is in the first guanine nucleotide binding consensus sequence G13HIDHGK and is responsible for a increased efficiency in protein synthesis, which is accompanied by an reduced affinity for both guanosine diphosphate (GDP) and guanosine triphosphate (GTP), and an decreased efficiency in the intrinsic GTPase activity. The exchange has only very marginal effects on the thermal properties of the enzyme; comparison of sequence with that of Sulfolobus solfataricus strain MT4 shows only one amino acid change, i.e. V15I. The difference is in the first guanine nucleotide binding consensus sequence G13HIDHGK and is responsible for a reduced efficiency in protein synthesis, which is accompanied by an increased affinity for both guanosine diphosphate (GDP) and guanosine triphosphate (GTP), and an increased efficiency in the intrinsic GTPase activity. The exchange has only very marginal effects on the thermal properties of the enzyme
Temperature optimum: 87 °C (SsMT3EF-1alpha); 91 °C (SsMT4EF-1alpha)
Cloning: comparison of sequence with that of Sulfolobus solfataricus strain MT4 shows only one amino acid change, i.e. I15V. The difference is in the first guanine nucleotide binding consensus sequence G13HIDHGK and is responsible for a increased efficiency in protein synthesis, which is accompanied by an reduced affinity for both guanosine diphosphate (GDP) and guanosine triphosphate (GTP), and an decreased efficiency in the intrinsic GTPase activity; comparison of sequence with that of Sulfolobus solfataricus strain MT4 shows only one amino acid change, i.e. V15I. The difference is in the first guanine nucleotide binding consensus sequence G13HIDHGK and is responsible for a reduced efficiency in protein synthesis, which is accompanied by an increased affinity for both guanosine diphosphate (GDP) and guanosine triphosphate (GTP), and an increased efficiency in the intrinsic GTPase activity; the gene encoding SsEF-1alpha from the strain MT3 is cloned, sequenced and expressed in Escherichia coli, the vectors pGEM-3Z and pET22 are used

Raimo, G.; Masullo, M.; Bocchini, V. Studies on the polypeptide elongation factor 2 from Sulfolobus solfataricus. Interaction with guanosine nucleotides and GTPase activity stimulated by ribosomes (1995), J. Biol. Chem., 270, 21082-21085.
Organisms: Saccharolobus solfataricus
Substrates and products: GTP + H2O -> GDP + phosphate
Inhibitors (-): GDP (competitive with GTP); guanyl-5'-yl imidodiphosphate (competitive with GTP)
KM: 0.008 mM for GTP (pH 7.8, 50°C); 0.009 mM for GTP (pH 7.8, 60°C); 0.01 mM for GTP (pH 7.8, 70°C); 0.011 mM for GTP (pH 7.8, 75°C); 0.013 mM for GTP (pH 7.8, 80°C); 0.032 mM for GTP (pH 7.8, 87°C); 0.148 mM for GTP (pH 7.8, 91°C)
kcat: 0.2 s-1 for GTP (pH 7.8, 50°C); 0.8 s-1 for GTP (pH 7.8, 60°C); 1.7 s-1 for GTP (pH 7.8, 70°C); 2.7 s-1 for GTP (pH 7.8, 75°C); 3.5 s-1 for GTP (pH 7.8, 80°C); 6.2 s-1 for GTP (pH 7.8, 87°C); 8.8 s-1 for GTP (pH 7.8, 91°C)
pH optimum: 7.8
Temperature optimum: 80 °C (both Km for GTP and kcat of GTPaser increase with increasing temperature)

Granata, V.; Graziano, G.; Ruggiero, A.; Raimo, G.; Masullo, M.; Arcari, P.; Vitagliano, L.; Zagari, A.. Stability against temperature of Sulfolobus solfataricus elongation factor 1alpha, a multi-domain protein (2008), Biochim. Biophys. Acta, 1784, 573-581.
Organisms: Saccharolobus solfataricus
Substrates and products: EF-1alpha shows GTPase activity and GDP-binding ability
Metals and ions: Mg2+
Thermal stability: 20-100 °C (EF-1alpha denaturation profile at pH 4.0, the protonation state of the numerous Asp and Glu residues plays a critical role for the thermally denatured state of the enzyme, reversibility of the inter-conversion between the two denatured forms, overview)
Cloning: expression in Escherichia coli

Stolboushkina, E.; Nikonov, S.; Nikulin, A.; Blaesi, U.; Manstein, D.J.; Fedorov, R.; Garber, M.; Nikonov, O. Crystal structure of the intact archaeal translation initiation factor 2 demonstrates very high conformational flexibility in the alpha- and beta-subunits (2008), J. Mol. Biol., 382, 680-691.
Organisms: Saccharolobus solfataricus
Substrates and products: aIF2 shows very high conformational flexibility in the alpha- and beta-subunits probably required for interaction of aIF2 with the small ribosomal subunit, overview
Metals and ions: Zn2+ (zinc-binding domain in the beta-subunit)
Subunits: aIF2 shows very high conformational flexibility in the alpha- and beta-subunits probably required for interaction of aIF2 with the small ribosomal subunit, structure comparison of the heterotrimer aIF2alphabetagamma to aIF2alphagamma and aIF2betagamma heterodimers, structure of subunits, overview; trimer (heterotrimer, the archaeal factor aIF2 is formed upon the 1:1:1 association of three subunits: alpha, beta, and gamma)
Crystal structure: full-sized alphabetagamma heterotrimeric aIF2 in the nucleotide-free form, and aIF2alphagamma dimer, X-ray diffraction structure determination and analysis at 2.8 A resolution

Enzyme: EC 3.6.5.3: protein-synthesizing GTPase.
Keeling 2004, Names used: EF-like GTPase (a class of eukaryotic GTPase with a punctate distribution suggesting multiple functional replacements of translation elongation factor 1alpha) [Chlamydomonas reinhardtii, Tetradesmus obliquus, Lingulodinium polyedra, Isochrysis galbana, Heterocapsa triquetra, Prototheca wickerhamii, Amphidinium carterae, Bigelowiella natans, Pleodorina sp., Helicosporidium sp. ex Simulium jonesi, Conidiobolus coronatus, Heterodera glycines, Diacronema lutheri, Monosiga brevicollis]; EFL [Chlamydomonas reinhardtii, Tetradesmus obliquus, Lingulodinium polyedra, Isochrysis galbana, Heterocapsa triquetra, Prototheca wickerhamii, Amphidinium carterae, Bigelowiella natans, Pleodorina sp., Helicosporidium sp. ex Simulium jonesi, Conidiobolus coronatus, Heterodera glycines, Diacronema lutheri, Monosiga brevicollis]
Focia 2004, Names used: signal recognition particle GTPase Ffh; SRP GTPase Ffh
Heffron 2006, Names used: EF-Tu; elongation factor Tu
Garofalo 2005, Names used: mitochondrial initiation factor 2; ymIF2
Kakuta 2004, Names used: aIF2B; archaeal initiation factor 2C
Vitagliano 2004, Names used: EF-1alpha; elongation factor 1alpha
Hunter 2004b, Names used: EF-Tu [Escherichia coli]; EF-Tumt [Bos taurus]
Sanderova 2005, Names used: EF-Tu
Leibundgut 2005, Names used: SelB; selenocysteine tRNA-specific elongation factor
Croitoru 2004, Names used: translation initiation factor IF1
Hansson 2005, Names used: EF-G; elongation factor G
Jiang 2005, Names used: eIF2alpha; initiation factor-2
Komar 2005, Names used: eIF2A; eukaryotic initiation factor 2A
McEwen 2005, Names used: eukaryotic translation initiation factor 2
Sergiev 2005, Names used: elongation factor G
Jeppesen 2005, Names used: EF-Tumt
Bieniossek 2006, Names used: translation initiation factor eIF5
Dubovaya 2006, Names used: translation termination factor eRF3
Albrecht 2006, Protein: ecotype Landsberg erecta. Snowy cotyledon 1 mutant contains a mutation in a gene encoding the chloroplast elongation factor G, leading to an amino acid exchange within the predicted 70S ribosome-binding domain. The mutation results in a delay in the onset of germination. At this early developmental stage embryos still contain undifferntiated proplastids, whose proper function seems necessary for seed germination. In light-gropwn sco1 seedlings the greening of cotyledons is severely impaired, whereas the following true leaves develop normally as in wild-type plants
Albrecht 2006, Names used: chloroplast elongation factor G
Bhargava 2004, Names used: EF-G1mt; mitochondrial elongation factor G
Suragani 2006, Names used: eIEF2; translational initiation factor 2
Tanfani 2001, Protein: elongation factor 1alpha
Tanfani 2001, Names used: elongation factor 1alpha; protein-sythesizing GTPase; SsEF-1alpha
Granata 2006, Protein: elongation factor 1alpha
Granata 2006, Names used: elongation factor 1alpha; protein-synthesizing GTPase; SsEF-1alpha
Masullo 1997, Protein: elongation factor 1alpha
Masullo 1997, Names used: elongation factor 1alpha; protein-sythesizing GTPase; SsEF-1alpha
De Vendittis 1999, Names used: elongation factor 2; SsEF-2
Masullo 2004, Protein: elongatipon factor 1alpha
Masullo 2004, Names used: EF-1alpha; elongation factor 1alpha; protein-sythesizing GTPase; SsEF-1alpha
Masullo 2003, Protein: tuf (P35021) (elongation factor 1alpha from strain MT3 with optimum growth temperature 75°C; elongation factor 1alpha from strain MT4 with optimum growth temperature 87°C; tuf (P35021): strain MT3, optimal growth temperature 75°C, strain MT4, optimal growth temperature 87°C)
Masullo 2003, Names used: EF-1alpha; elongation factor 1alpha; protein-sythesizing GTPase; SsEF-1alpha (amino acid at position 15, strain MT3 valine, SsMT3EF-1alpha, strain MT4 isoleucine, SsMT4EF-1alpha)
Raimo 1995, Protein: elongation factor 2 exhibits an intrinsic hardly detectable GTPase activity that is stimulated by ribosomes up to 2000-fold
Granata 2008, Names used: EF-1alpha; elongation factor 1alpha
Stolboushkina 2008, Protein: eif2g (Q980A5)
Stolboushkina 2008, Names used: aIF2; archaeal translation initiation factor 2; translation initiation factor 2